# Lumirhodopsin
KEGG compound C05915

## Properties
Formula: C20H28R

## Reactions
Bathorhodopsin <=> Lumirhodopsin (R05041)
Lumirhodopsin <=> Metarhodopsin (R06194)

## Pathways
Retinol metabolism (map00830)

## Comment
Generic compound in reaction hierarchy

## Cross-references
PubChem: 8203
ChEBI: 6562
